Text mining of the figure suggests these Caenorhabditis elegans genes: daf-1, daf-4, daf-8, daf-14, daf-3, daf-2, daf-7

Caption: A model for the role of the DAF-3/DAF-8/DAF-14 Smads in dauer formation, as described in text. (A) Dauer growth induction; (B) reproductive growth induction.
Paper: The DAF-3 Smad protein antagonizes TGF-β-related receptor signaling in the Caenorhabditis elegans dauer pathway. Garth I. Patterson, et al. Genes Dev. 1997 Oct 15;11(20):2679-2690. PMC316611, Figure 5
Pathway figure: Role of the DAF-3/DAF-8/DAF-14 Smads in dauer formation, as described in text
